Rims1 (MGI:MGI:2152971)
Organism: Mus musculus
Type: Gene Ontology causal activity model

Annotated activities:
- Rims1 acts causally upstream of or within regulation of synaptic vesicle exocytosis [sequence orthology: GO_REF:0000008]
- Rims1 acts causally upstream of or within regulation of long-term neuronal synaptic plasticity [mutant phenotype: PMID 11797010]
- Rims1 acts causally upstream of or within neurotransmitter secretion [genetic interaction: PMID 25730884]
- Rims1 acts causally upstream of or within regulation of membrane potential [direct assay: PMID 20452978]
- Rims1 acts causally upstream of or within calcium ion-regulated exocytosis of neurotransmitter (occurs in skeletal muscle tissue; occurs in motor neuron) [genetic interaction: PMID 17124501]
- Rims1 has protein binding; input Pclo [physical interaction: PMID 19812333]
- Rims1 has protein binding; input Rab3c [physical interaction: PMID 12578829]
- Rims1 has protein binding; input Rab26 [physical interaction: PMID 12578829]
- Rims1 has protein binding; input Pnkd [physical interaction: PMID 25730884]
- Rims1 has protein binding; input Rab10 [physical interaction: PMID 12578829]
- Rims1 has protein binding; input Rab3d [physical interaction: PMID 12578829]
- Rims1 has protein binding; input Rab3b [physical interaction: PMID 12578829]
- Rims1 has protein binding; input Rab37 [physical interaction: PMID 12578829]
- Rims1 has transmembrane transporter binding [direct assay: PMID 20452978]
Other statements:
- Rims1 (located in postsynaptic density) [direct assay: PMID 17114649]
- Rims1 (located in synapse) [direct assay: PMID 19812333]